Organism: Rhizobium johnstonii (strain DSM 114642 / LMG 32736 / 3841) (Rhizobium leguminosarum bv. viciae)

Sub-pathway: D-ribose 5-phosphate from D-ribulose 5-phosphate (non-oxidative stage)
Step 1 of 1: Ribose-5-phosphate isomerase A, gene rpiA (RL2698), UniProt Q1MFT6, EC 5.3.1.6
  aldehydo-D-ribose 5-phosphate = D-ribulose 5-phosphate [RHEA:14657]
  Evidence for the pathway: by sequence model

Pathway: pentose phosphate pathway (carbohydrate degradation) in Rhizobium johnstonii (strain DSM 114642 / LMG 32736 / 3841) (Rhizobium leguminosarum bv. viciae).
